# Golgi apparatus;Nuclear speckles
Organism: Homo sapiens
Source: HPA subcellular, main location

Members (2):
1. COG6, ZCCHC4